# Cell Junctions;Intermediate filaments
Organism: Homo sapiens
Source: HPA subcellular, main location

Members (2):
1. DTNA, SLC5A7